Sex Differences in Protein Kinase A Signaling of the Latent Postoperative Pain Sensitization That Is Masked by Kappa Opioid Receptors in the Spinal Cord
Sex Differences in Protein Kinase A Signaling of the Latent Postoperative Pain Sensitization That Is Masked by Kappa Opioid Receptors in the Spinal Cord. Paramita Basu, et al. J Neurosci. 2021 Nov 24;41(47):9827-9843. PMC8612640, F14

A conceptual model of latent incision-induced chronic pronociceptive signaling that is kept in remission by tonic endogenous KOR activity in the dorsal horn. KOR is an inhibitory GPCR and as such inhibits the activity of the AC. AC1 is a Ca2+-activated protein, which converts the ATP to cAMP and acts as a key modulator for the induction of pathologic pain. It couples the intracellular Ca2+ derived from NMDAR activation to downstream activation of an array of downstream proteins and kinases. AC1–cAMP signaling activates multiple downstream signal molecules including the canonical PKA as well as the Epac protein family. In male mice (left), incision induces both NMDAR→AC1→PKA and NMDAR→AC1→Epac signaling pathways, leading to changes in gene transcription through undetermined transcription factors (?) and ultimately long-term changes in spinal neuron hyperexcitability, hyperalgesia, and affective pain. By contrast, in female mice (right), KOR inhibition operates through just the NMDAR→AC1→Epac signaling pathway.
